Organism: Clostridium kluyveri (strain NBRC 12016)

Member: Glycogen synthase, gene glgA (CKR_3085), UniProt B9DWP3, EC 2.4.1.21
  [(1->4)-alpha-D-glucosyl](n) + ADP-alpha-D-glucose = [(1->4)-alpha-D-glucosyl](n+1) + ADP + H(+) [RHEA:18189]
  Function: Synthesizes alpha-1,4-glucan chains using ADP-glucose.
  Evidence for the pathway: by sequence model

Pathway: glycogen biosynthesis (glycan biosynthesis) in Clostridium kluyveri (strain NBRC 12016).
